Defects in Toll-like Receptor Cascades

Organism: Homo sapiens
Source: Reactome R-HSA-5602358

Parent pathway: Diseases of Immune System
Child pathways:
- Defective regulation of TLR7 by endogenous ligand
- TLR3 deficiency - HSE
- IKBKG deficiency causes anhidrotic ectodermal dysplasia with immunodeficiency (EDA-ID) (via TLR)
- UNC93B1 deficiency - HSE
- TICAM1 deficiency - HSE
- TRAF3 deficiency - HSE
- IkBA variant leads to EDA-ID
- IRAK4 deficiency (TLR5)
- MyD88 deficiency (TLR2/4)
- IKBKB deficiency causes SCID
- IRAK4 deficiency (TLR2/4)
- MyD88 deficiency (TLR5)

Toll like receptors (TLRs) are sensors of the innate immune system that detect danger signals derived from pathogens (pathogen-associated molecular patterns - PAMP) or damaged cells (damage-associated molecular patterns - DAMP) (Pasare C and Medzhitov R 2005; Barton GM and Kagan JC 2009; Kawai T and Akira S 2010). Signaling by these sensors promotes the activation and nuclear translocation of transcription factors (IRFs, NFkB and AP1). The transcription factors induce secretion of inflammatory cytokines such as IL-6, TNF and pro-IL1beta that direct the adaptive immune response. Inherited or acquired abnormalities in TLR-mediated processes may lead to increased susceptibility to infection, excessive inflammation, autoimmunity and malignancy (Picard C et al. 2010; Netea MG et al. 2012; Varettoni M et al. 2013). Here we describe four primary immunodeficiency (PID) disorders associated with defective TLR-mediated responses. First, MyD88 or IRAK4 deficiency is characterized with a greater susceptibility to pyogenic bacteria in affected patients (Picard C et al. 2003; von Bernuth H et al. 2008). Second, defects in the TLR3 signaling pathway are associated with a greater susceptibility to herpes simplex virus encephalitis (Zhang SY et al. 2013). Third, imunodeficiencies due to defects in NFkB signaling components are linked to impaired TLR-mediated responses (Courtois G et al. 2003; Fusco F et al. 2004). Finally, events are annotated showing constitutive activation of a somatically mutated MyD88 gene which results in malignancy (Varettoni M et al. 2013).
PMID: 21057262, 15932016, 14523047, 16176658, 12637671, 23622315, 15229184, 20404851, 23355535, 21734245, 22610250, 18669862, 19556980

Participating genes (sub-pathways included) (32): BTK, CD14, CD36, CHUK, FGA, FGB, FGG, HMGB1, IKBKB, IKBKG, IRAK4, LY96, MYD88, NFKB1, NFKB2, NFKBIA, RELA, S100A1, S100A8, S100A9, TICAM1, TIRAP, TLR1, TLR10, TLR2, TLR3, TLR4, TLR5, TLR6, TLR7, TRAF3, UNC93B1
Escherichia coli K-12 genes: fliC
Neisseria meningitidis MC58 genes: porB
Chlamydia trachomatis D/UW-3/CX genes: mip